SCF E3 ubiquitin ligase complex, FBXW8-CUL7 variant
Organism: Homo sapiens
Complex Portal accession: CPX-7784
Also called: SCF E3 ubiquitin ligase complex, FBXW8 variant; SCF-FBXW8 complex; CRL1-FBXW8 complex; CRL7-FBXW8 complex
Assembly: Heteropentamer

E3 ubiquitin ligase which catalyzes the transfer of ubiquitin from an E2 enzyme to a substrate bound to a substrate receptor by promoting the formation of an isopeptide bond between the Ub carboxy-terminus and specific lysine side chains on the substrate. SCF-FBXW8 target proteins include BTRC (Q9Y297) a component of the SCF E3 ubiquitin ligase complex, BTRC variant (CPX-2365)

Properties: The cullin protein (CUL1) acts as an assembly factor that provides a scaffold for assembly of a RING box-domain protein (RBX1), the adaptor protein (SKP1) and a substrate receptor. CUL1 consists of an N-terminal helical region that adopts a long stalk-like structure and binds the SKP1-F box protein, and a C-terminal globular domain that binds RBX1. ulliCUL1 binds the SKP1-F box protein complex through the N-terminal portion of its first cullin repeat interacting with both SKP1 and the F-box motif CUL7 directly interacts with C-terminal domain of FBXW8.CUL1 and CUL7 interact with FBXW8 cooperatively to increase their association with FBXW8 synergistically.

Gene Ontology: SCF ubiquitin ligase complex (GO:0019005); SCF-dependent proteasomal ubiquitin-dependent protein catabolic process (GO:0031146); ubiquitin binding (GO:0043130); ubiquitin protein ligase activity (GO:0061630)

Components:
1. RBX1 (E3 ubiquitin-protein ligase RBX1, UniProt P62877), 1 copy
2. SKP1 (S-phase kinase-associated protein 1, UniProt P63208), 1 copy
3. CUL1 (Cullin-1, UniProt Q13616), 1 copy
4. CUL7 (Cullin-7, UniProt Q14999), 1 copy
5. FBXW8 (F-box/WD repeat-containing protein 8, UniProt Q8N3Y1), 1 copy

EC: 2.3.2.27
PDB structures: 1LDJ, 7z8b
EMDB maps: EMD-14547, EMD-14558
Evidence: biological system reconstruction evidence based on inference from background scientific knowledge used in manual assertion (ECO:0005547)
References: PMID 15520277, PMID 34445249, PMID 35982156, PMID 34478796